A compound

## Properties
* Formula: C15H25N3O16P2
* Exact mass: 565.0710
* Mol weight: 565.32

## Reactions
* UDP-3-ketoglucose + L-Glutamate <=> this compound + 2-Oxoglutarate (R06586, EC 2.6.1.-)
* this compound <=> Kanosamine (R06587)
* this compound + 2'-Deamino-2'-hydroxyneamine <=> UDP + Kanamycin A (R10424, EC 2.4.1.301)
* this compound + Neamine <=> UDP + Kanamycin B (R10425, EC 2.4.1.301)
* this compound + Paromamine <=> UDP + Kanamycin C (R10426, EC 2.4.1.301)
* this compound + 2'-Deamino-2'-hydroxyparomamine <=> UDP + Kanamycin X (R10427, EC 2.4.1.301)
* this compound + Nebramine <=> UDP + Tobramycin (R11278, EC 2.4.1.-)

## Pathways
* Neomycin, kanamycin and gentamicin biosynthesis (map00524)
* Biosynthesis of ansamycins (map01051)
* Biosynthesis of secondary metabolites (map01110)
* Biosynthesis of nucleotide sugars (map01250)

## Classification
* Nucleotide sugars [br08020.html] > Monosaccharides vs nucleotides

Name of this compound: UDP-kanosamine
KEGG compound C12211
Also called: UDP-D-kanosamine; UDP-alpha-D-kanosamine

## Cross-references
* PubChem: 14356
* ChEBI: 32275
* J-GLOBAL: J1.531.919D
